Organism: Mus musculus
Source: PhosphoSitePlus regulatory sites

Modified sites with a known effect (4):
- S664 phosphorylation: KKASGPLsPPTGPPS | domain Tuberin | function: phosphorylation | process: carcinogenesis, induced; signaling pathway regulation | note: induces 4E-BP1 and S6 phosphorylation thus regulating TORC1signaling, | PMID 35797217
- S1366 phosphorylation: PIERAISsEGARPAV | function: enzymatic activity, inhibited; phosphorylation | process: carcinogenesis, altered; cell growth, inhibited | note: inhibits mTORC1 activity and thus p70S6K phosphorylation | PMID 37788104
- S1388 phosphorylation: QPLSKSSsSPELQTL | function: phosphorylation | process: transcription, altered; signaling pathway regulation; translation, inhibited | note: inhibits S6 and ULK1 phosphorylation through inhibiting mTORC1 signaling | PMID 32912901
- T1465 phosphorylation: GLRPRGYtISDSAPS | function: activity, inhibited; enzymatic activity, induced | note: induces mTORC1 activity | PMID 36842323

Protein: Tsc2 (TSC complex subunit 2)
Protein type: Cell cycle regulation; GAP; GAP, misc.; Nuclear receptor co-regulator; Tumor suppressor
UniProt: Q61037
